3-hydroxybenzo(a)pyrene
Homo sapiens, Comparative Toxicogenomics Database, MeSH C021338

3-hydroxybenzo(a)pyrene results in increased expression of mRNA:
- AKR1B10, AKR1B10P1, AREG, GCLM, SRXN1 (PMID 26238291)

3-hydroxybenzo(a)pyrene results in decreased expression of mRNA:
- ASPM (PMID 26238291)

Interactions in context:
- [Polycyclic Aromatic Hydrocarbons results in increased abundance of 3-hydroxybenzo(a)pyrene] which results in increased expression of FST protein (PMID 31228248)
- [Polycyclic Aromatic Hydrocarbons results in increased abundance of 3-hydroxybenzo(a)pyrene] which results in increased expression of HSPB1 protein (PMID 31228248)
- [Polycyclic Aromatic Hydrocarbons results in increased abundance of 3-hydroxybenzo(a)pyrene] which results in increased expression of IL16 protein (PMID 31228248)
- [Polycyclic Aromatic Hydrocarbons results in increased abundance of 3-hydroxybenzo(a)pyrene] which affects the expression of KLK13 protein (PMID 30753342)
- Polychlorinated Biphenyls metabolite inhibits the reaction [SULT1A1 protein polymorphism results in increased sulfation of 3-hydroxybenzo(a)pyrene] (PMID 15929889)
- Polychlorinated Biphenyls metabolite inhibits the reaction [SULT1E1 protein results in increased sulfation of 3-hydroxybenzo(a)pyrene] (PMID 15929889)
- UGT2A1 protein results in increased glucuronidation of 3-hydroxybenzo(a)pyrene (PMID 21164388)
